EC 3.4.23.16: HIV-1 retropepsin (BRENDA) (part 4 of 19)
Reaction: specific for a P1 residue that is hydrophobic, and P1' variable, but often Pro

Activators (+):
- casein kinase II is responsible for stimulation of HIV-1 protease in vitro; Human immunodeficiency virus 1 [Haneda 2000]
- cyclophilin (human cyclophilin enhances activity, it is proposed that cyclophilin functions as an auxiliary enzyme for the protease during cleavage in the virion); Human immunodeficiency virus 1 [Vance 1997]
- transglutaminase (incubation of HIV-1 aspartyl protease with transglutaminase increases its catalytic activity in a time- and concentration-dependent manner. Enzyme activity is increased, up to about 170% of control value, after 1 h incubation with 0.008 units of transglutaminase in the presence of Ca2+. The activation is completely abolished by spermidine); Human immunodeficiency virus 1 [Lentini 2010]

Inhibitors (-):
- RVL-(reduced peptide bond)-FEA-Nle-NH2 and Ac-TI-Nle-(reduced peptide bond)-Nle-QR-NH2; Human immunodeficiency virus 1 [Mahalingam 1999]
- active site inhibitor binding structure analysis, overview; Human immunodeficiency virus 1 [Clemente 2004]
- analysis of the differences of binding patterns between the two type HIV proteases, HIV-1 protease and HIV-2 protease, using the interaction entropy (IE) method for the entropy change calculation combined with the polarized force field, and the two inhibitors darunavir and amprenavir. The bridging water W301 is favorable to the binding of HIV-1 complexes, in contrast to HIV-2 protease complexes. The volume of pocket, B-factor of Calpha atoms and the distance of flap tip in HIV-2 complexes are smaller than that of HIV-1 consistently. Predicated hot-spot residues (Ala28/Ala28', Ile50/Ile50', and Ile84/Ile84') are nearly same in the four systems. The contribution to the free energy of Asp30 residue is more favorable in HIV-1 system than in HIV-2 system. Molecular dynamics simulation and binding free energy calculations, and protonation states of the enzymes, overview; Human immunodeficiency virus 1 [Cong 2018]
- comparison of the HIV-1 protease (PR1) and HIV-2 protease (PR2) binding pockets extracted from structures complexed with 12 ligands, overview. Structural comparison of PR1 and PR2 pockets highlight structural changes induced by their sequence variations. PR2 pockets are more hydrophobic with more oxygen atoms and fewer nitrogen atoms than PR1 pockets. Modelling of PR1 mutant structures containing V32I and L76M substitutions reveals a cooperative mechanism leading to structural deformation of flap-residue 45 that can modify PR2 flexibility. Substitutions in the PR1 and PR2 pockets can modify PI binding and flap flexibility, which might underlie PR2 resistance against PIs; Human immunodeficiency virus 1 [Triki 2018]
- computational techniques to improve binding affinity are successfully applied to design peptide sequences that bind tighter to inactivated (D25N) HIV-1 protease; Human immunodeficiency virus 1 [Altman 2008b]
- design of enzyme inhibitors active on multidrug-resistant virus, overview; Human immunodeficiency virus 1 [Surleraux 2005]
- design of tight-binding human immunodeficiency virus type 1 protease inhibitors; Human immunodeficiency virus 1 [Vacca 1994]
- identification of the native pose of HIV-1 protease inhibitors by quantum mechanical/molecular mechanical models and comparison with the AMBER force field and ChemScore and GoldScore scoring functions. For the discrimination of native from non-native poses, solvent-corrected HF/6-31G:AMBER and AMBER functions exhibit the best overall performance. The electrostatic component of the MM and QM/MM functions appears important for discriminating the native pose of the ligand. There is no advantage to binding mode prediction by incorporating active site polarization at the PM3-D level. Choice of the protonation state of the aspartyl dyad in the HIV-1 protease active site influences the ability of scoring methods to determine the native binding pose; Human immunodeficiency virus 1 [Fong 2009]
- inhibition analysis with eight clinically used protease inhibitors reveales that the natural polymorphisms found in subtype C protease, in combination with drug resistance mutations, can influence enzymatic catalytic efficiency and inhibitor resistance; Human immunodeficiency virus 1 [Coman 2008]
- molecular basis for substrate recognition and drug resistance, structure analysis of substrate analogue inhibitors bound to wild-type enzyme, mutant V82A enzyme, and mutant I84V enzyme, overview; Human immunodeficiency virus 1 [Tie 2005]
- oxim derivatives containing halogenomethylketone and phenyl moieties are specific HIV-1 protease inhibitors; Human immunodeficiency virus 1 [Komai 1997]
- synthesis of diverse prodrugs of the water-soluble dipeptide-type HIV-1 protease inhibitors KNI-727, KNI-272, and KNI-279 by O to N acyl migration, and analysis of the water-solubility and stability of the prodrugs, overview; Human immunodeficiency virus 1 [Hamada 2004]
- the conformational flexibility of HIV-1 protease inhibitors directly contributes to the enzyme inhibition; Human immunodeficiency virus 1 [Gohda 2006]
- the failure of an HIV protease inhibitor to fit within the substrate envelope appears to correlate with its susceptibility to mutational resistance; Human immunodeficiency virus 1 [Chellappan 2007]
- two possible mechanisms of the irreversible inhibition of HIV-1 protease by epoxide inhibitors are investigated on an enzymatic model using ab initio (MP2) and density functional theory methods (B3LYP, MPW1K and M05-2X). The calculations predict the inhibition as a general acid-catalyzed nucleophilic substitution reaction proceeding by a concerted SN2 mechanism with a reaction barrier of ca. 1521 kcal/mol. The irreversible nature of the inhibition is characterized by a large negative reaction energy of ca. -17-(-24) kcal/mol. A mechanism with a direct proton transfer from an aspartic acid residue of the active site onto the epoxide ring has been shown to be preferred compared to one with the proton transfer from the acid catalyst facilitated by a bridging catalytic water molecule; Human immunodeficiency virus 1 [Kona 2008]
- ((S)-1-(N'-(3',5'-difluoro-biphenyl-4-ylmethyl)-N'-[(S)-3-hydroxy-3-((1S,2R)-2-hydroxyindan-1-ylcarbamoyl)-4-phenyl-butyl]-hydrazinocarbonyl)-2,2-dimethyl-propyl)-carbamic acid methyl ester; Human immunodeficiency virus 1 [Mahalingam 2010]
- ((S)-1-(N'-(4'-acetylamino-biphenyl-4-ylmethyl)-N'-[(S)-3-hydroxy-3-((1S,2R)-2-hydroxy-indan-1-ylcarbamoyl)-4-phenyl-butyl]-hydrazinocarbonyl)-2,2-dimethylpropyl)-carbamic acid methyl ester; Human immunodeficiency virus 1 [Mahalingam 2010]
- ((S)-1-(N'-(4-benzo[1,3]dioxol-5-yl-benzyl)-N'-[(S)-3-hydroxy-3-((1S,2R)-2-hydroxyindan-1-ylcarbamoyl)-4-phenyl-butyl]-hydrazinocarbonyl)-2,2-dimethyl-propyl)-carbamic acid methyl ester; Human immunodeficiency virus 1 [Mahalingam 2010]
- ((S)-1-(N'-[(S)-3-hydroxy-3-((1S,2R)-2-hydroxy-indan-1-ylcarbamoyl)-4-phenyl-butyl]-N'-[4-(1-methyl-1H-pyrazol-4-yl)-benzyl]-hydrazinocarbonyl)-2,2-dimethyl-propyl)-carbamic acid methyl ester; Human immunodeficiency virus 1 [Mahalingam 2010]
- ((S)-1-(N'-[(S)-3-hydroxy-3-((1S,2R)-2-hydroxy-indan-1-ylcarbamoyl)-4-phenyl-butyl]-N'-phenethyl-hydrazinocarbonyl)-2,2-dimethyl-propyl)-carbamic acid methyl ester; Human immunodeficiency virus 1 [Mahalingam 2010]
- ((S)-1-(N'-[4-(3,5-dimethyl-isoxazol-4-yl)-benzyl]-N'-[(S)-3-hydroxy-3-((1S,2R)-2-hydroxy-indan-1-ylcarbamoyl)-4-phenyl-butyl]-hydrazinocarbonyl)-2,2-dimethylpropyl)-carbamic acid methyl ester; Human immunodeficiency virus 1 [Mahalingam 2010]
- ((S)-1-(N'-benzyl-N'-[(S)-3-hydroxy-3-((1S,2R)-2-hydroxy-indan-1-ylcarbamoyl)-4-phenyl-butyl]-hydrazinocarbonyl)-2,2-dimethyl-propyl)-carbamic acid methyl ester; Human immunodeficiency virus 1 [Mahalingam 2010]
- ((S)-1-[N'-(4-bromo-benzyl)-N'-[(S)-3-hydroxy-3-((1S,2R)-2-hydroxy-indan-1-ylcarbamoyl)-4-phenyl-butyl]-hydrazinocarbonyl]-2,2-dimethyl-propyl)-carbamic acid methyl ester; Human immunodeficiency virus 1 [Mahalingam 2010]
- ((S)-1-[N'-[(S)-3-Hydroxy-3-((1S,2R)-2-hydroxy-indan-1-ylcarbamoyl)-4-phenyl-butyl]-N'-(4-pyridin-2-yl-benzyl)-hydrazinocarbonyl]-2,2-dimethyl-propyl)-carbamic acid methyl ester; Human immunodeficiency virus 1 [Mahalingam 2010]
- ((S)-1-[N'-[(S)-3-hydroxy-3-((1S,2R)-2-hydroxy-indan-1-ylcarbamoyl)-4-phenyl-butyl]-N'-(4-pyridin-3-yl-benzyl)-hydrazinocarbonyl]-2,2-dimethyl-propyl)-carbamic acid methyl ester; Human immunodeficiency virus 1 [Mahalingam 2010]
- ((S)-1-[N'-[(S)-3-hydroxy-3-((1S,2R)-2-hydroxy-indan-1-ylcarbamoyl)-4-phenyl-butyl]-N'-(4-pyridin-4-yl-benzyl)-hydrazinocarbonyl]-2,2-dimethyl-propyl)-carbamic acid methyl ester; Human immunodeficiency virus 1 [Mahalingam 2010]
- ((S)-1-[N'-biphenyl-4-ylmethyl-N'-[(S)-3-hydroxy-3-((1S,2R)-2-hydroxy-indan-1-ylcarbamoyl)-4-phenyl-butyl]-hydrazinocarbonyl]-2,2-dimethyl-propyl)-carbamic acid methyl ester; Human immunodeficiency virus 1 [Mahalingam 2010]
- (1-Benzyl-3-benzylcarbamoyl-3,3-difluoro-2-oxo-propyl)-carbamic acid benzyl ester; Human immunodeficiency virus 1 [Vacca 1994]
- (1S)-1-[1-[(1S)-1-[1-[(1S)-1-[1-[(1S)-1-(1-[(2S)-1-[(2-ammonioethyl)amino]-1-oxo-3-phenylpropan-2-yl]-1H-1,2,3-triazol-4-yl)-2-phenylethyl]-1H-1,2,3-triazol-4-yl]-2-phenylethyl]-1H-1,2,3-triazol-4-yl]-2-phenylethyl]-1H-1,2,3-triazol-4-yl]-2-phenylethanamine; Human immunodeficiency virus 1 [Jochim 2009]
- (1S)-1-[1-[(1S)-1-[1-[(1S)-1-[1-[(1S)-1-[1-[(2S)-1-(methylamino)-1-oxo-3-phenylpropan-2-yl]-1H-1,2,3-triazol-4-yl]-2-phenylethyl]-1H-1,2,3-triazol-4-yl]-2-phenylethyl]-1H-1,2,3-triazol-4-yl]-2-phenylethyl]-1H-1,2,3-triazol-4-yl]-2-phenylethanaminium; Human immunodeficiency virus 1 [Jochim 2009]
- (1S)-2-methyl-1-[1-[(1S)-1-[1-[(1S)-1-[1-[(1S)-2-methyl-1-[1-[(1R)-1-phenylethyl]-1H-1,2,3-triazol-4-yl]propyl]-1H-1,2,3-triazol-4-yl]-2-phenylethyl]-1H-1,2,3-triazol-4-yl]-2-phenylethyl]-1H-1,2,3-triazol-4-yl]propan-1-amine; Human immunodeficiency virus 1 [Jochim 2009]
- (1S)-2-methyl-1-[1-[(1S)-2-methyl-1-[1-[(1S)-1-[1-[(1S)-2-methyl-1-[1-[(1R)-1-phenylethyl]-1H-1,2,3-triazol-4-yl]propyl]-1H-1,2,3-triazol-4-yl]-2-phenylethyl]-1H-1,2,3-triazol-4-yl]propyl]-1H-1,2,3-triazol-4-yl]propan-1-amine; Human immunodeficiency virus 1 [Jochim 2009]
- (1S)-2-methyl-1-[1-[(1S)-2-phenyl-1-[1-[(1S)-2-phenyl-1-[1-[(1R)-1-phenylethyl]-1H-1,2,3-triazol-4-yl]ethyl]-1H-1,2,3-triazol-4-yl]ethyl]-1H-1,2,3-triazol-4-yl]propan-1-aminium; Human immunodeficiency virus 1 [Jochim 2009]
- (1S)-2-phenyl-1-[1-[(1S)-2-phenyl-1-[1-[(1S)-2-phenyl-1-[1-[(1R)-1-phenylethyl]-1H-1,2,3-triazol-4-yl]ethyl]-1H-1,2,3-triazol-4-yl]ethyl]-1H-1,2,3-triazol-4-yl]ethanaminium; Human immunodeficiency virus 1 [Jochim 2009]
- (1S)-2-phenyl-1-[1-[(1S)-2-phenyl-1-[1-[(1S)-2-phenyl-1-[1-[(1S)-2-phenyl-1-[1-[(1R)-1-phenylethyl]-1H-1,2,3-triazol-4-yl]ethyl]-1H-1,2,3-triazol-4-yl]ethyl]-1H-1,2,3-triazol-4-yl]ethyl]-1H-1,2,3-triazol-4-yl]ethanamine; Human immunodeficiency virus 1 [Jochim 2009]
- (2E)-N-[(1S,2R)-1-benzyl-2-hydroxy-3-[(thiophen-2-ylmethyl)[(2,4,5-trifluorophenyl)sulfonyl]amino]propyl]-4,4,4-trifluoro-3-methylbut-2-enamide (broad specificity against a clinically relevant panel of drug-resistant HIV-1 protease variants); Human immunodeficiency virus 1 [Altman 2008a]
- (2E)-N-[(1S,2R)-1-benzyl-2-hydroxy-3-[(thiophen-2-ylmethyl)[(2,4,5-trifluorophenyl)sulfonyl]amino]propyl]-4-oxopent-2-enamide; Human immunodeficiency virus 1 [Altman 2008a]
- (2E)-N-[(1S,2R)-1-benzyl-2-hydroxy-3-[[(5-methylisoxazol-4-yl)sulfonyl](thiophen-2-ylmethyl)amino]propyl]-4,4,4-trifluoro-3-methylbut-2-enamide; Human immunodeficiency virus 1 [Altman 2008a]
- (2S)-1-[(2S,4R)-4-benzyl-2-hydroxy-5-[[(1R,2R)-2-hydroxy-2,3-dihydro-1H-inden-1-yl]amino]-5-oxopentyl]-N-tert-butyl-4-(pyridin-3-ylmethyl)piperazine-2-carboxamide; Human immunodeficiency virus 1 [Gohda 2006]
- (2S)-1-[(2S,4R)-4-benzyl-2-hydroxy-5-[[(2R,5S)-2-hydroxy-5-methylcyclopentyl]amino]-5-oxopentyl]-N-tert-butyl-4-(3-pyridin-3-ylpropanoyl)piperazine-2-carboxamide; Human immunodeficiency virus 1 [Gohda 2006]
- (2S)-N-[(1S,2R)-1-benzyl-2-hydroxy-3-[[(4-methoxyphenyl)sulfonyl](2-methylpropyl)amino]propyl]-2-hydroxy-3-methylbutanamide; Human immunodeficiency virus 1 [Altman 2008a]
- (2S)-N-[(1S,2R)-1-benzyl-2-hydroxy-3-[[(4-methoxyphenyl)sulfonyl](pentyl)amino]propyl]-2-hydroxy-3-methylbutanamide; Human immunodeficiency virus 1 [Altman 2008a]
- (2S)-N-[(1S,2R)-1-benzyl-2-hydroxy-3-[[(4-methoxyphenyl)sulfonyl][(2S)-2-methylbutyl]amino]propyl]-2-hydroxy-3-methylbutanamide; Human immunodeficiency virus 1 [Altman 2008a]
- (2S)-N-[(1S,2R)-3-[(1,3-benzothiazol-6-ylsulfonyl)(2-methylpropyl)amino]-1-benzyl-2-hydroxypropyl]-2-hydroxy-3-methylbutanamide; Human immunodeficiency virus 1 [Altman 2008a]
- (2S)-N-[(1S,2R)-3-[(1,3-benzothiazol-6-ylsulfonyl)(pentyl)amino]-1-benzyl-2-hydroxypropyl]-2,3-dimethylbutanamide; Human immunodeficiency virus 1 [Altman 2008a]
- (2S)-N-[(1S,2R)-3-[(1,3-benzothiazol-6-ylsulfonyl)[(2S)-2-methylbutyl]amino]-1-benzyl-2-hydroxypropyl]-2-hydroxy-3-methylbutanamide (broad specificity against a clinically relevant panel of drug-resistant HIV-1 protease variants); Human immunodeficiency virus 1 [Altman 2008a]
- (2S)-N-[(1S,2R,3S,4S)-1-benzyl-2,3-dihydroxy-4-[[(2S)-3-methyl-2-[[methyl(pyridin-2-ylmethyl)carbamoyl]amino]butanoyl]amino]-5-phenylpentyl]-3-methyl-2-[[methyl(pyridin-2-ylmethyl)carbamoyl]amino]butanamide; Human immunodeficiency virus 1 [Gohda 2006]
- (2S)-N-[(1S,2S,4S)-1-benzyl-2-hydroxy-4-[[(2S)-3-methyl-2-[[methyl(pyridin-2-ylmethyl)carbamoyl]amino]butanoyl]amino]-5-phenylpentyl]-3-methyl-2-[[methyl(pyridin-2-ylmethyl)carbamoyl]amino]butanamide; Human immunodeficiency virus 1 [Gohda 2006]
- (2S)-N-[(2S,3R)-4-[(1,3-benzothiazol-6-ylsulfonyl)[(2S)-2-methylbutyl]amino]-3-hydroxy-1-phenylbutan-2-yl]-2-hydroxy-3-methylbutanamide; Human immunodeficiency virus 1 [Nalam 2010]
- (2S)-N-[(4S,7S,10S,11R,12R,13S)-10-benzyl-11,12-dihydroxy-4-(naphthalen-1-ylmethyl)-2,2-dioxido-5,8-dioxo-14-phenyl-7-(propan-2-yl)-2l6-thia-3,6,9-triazatetradecan-13-yl]-3-methyl-2-[[(2S)-2-[(methylsulfonyl)amino]-3-(naphthalen-1-yl)propanoyl]amino]butanamide); Human immunodeficiency virus 1 [da Cunha 2009]
- (2S,2'S)-N,N'-[(2R,3R)-2,3-dihydroxybutane-1,4-diyl]bis(2-[[(2S)-3-(tert-butylsulfonyl)-2-(naphthalen-1-ylmethyl)propanoyl]amino]-3-methylbutanamide); Human immunodeficiency virus 1 [da Cunha 2009]
- (2S,2'S)-N,N'-[(2S,3R,4R,5S)-1,6-bis(1,3-benzodioxol-5-yl)-3,4-dihydroxyhexane-2,5-diyl]bis(2-[[(2S)-3-(tert-butylsulfonyl)-2-(naphthalen-1-ylmethyl)propanoyl]amino]-3-methylbutanamide); Human immunodeficiency virus 1 [da Cunha 2009]
- (2S,2'S)-N,N'-[(2S,3R,4R,5S)-1,6-bis(2,4-dimethoxyphenyl)-3,4-dihydroxyhexane-2,5-diyl]bis(2-[[(2S)-3-(tert-butylsulfonyl)-2-(naphthalen-1-ylmethyl)propanoyl]amino]-3-methylbutanamide); Human immunodeficiency virus 1 [da Cunha 2009]
- (2S,2'S)-N,N'-[(2S,3R,4R,5S)-3,4-dihydroxy-1,6-bis(4-hydroxyphenyl)hexane-2,5-diyl]bis(2-[[(2S)-3-(tert-butylsulfonyl)-2-(naphthalen-1-ylmethyl)propanoyl]amino]-3-methylbutanamide); Human immunodeficiency virus 1 [da Cunha 2009]
- (2S,2'S)-N,N'-[(2S,3R,4R,5S)-3,4-dihydroxy-1,6-diphenylhexane-2,5-diyl]bis(2-[[(2S)-2-amino-3-phenylpropanoyl]amino]-3-methylbutanamide); Human immunodeficiency virus 1 [da Cunha 2009]
- (2S,2'S)-N,N'-[(2S,3R,4R,5S)-3,4-dihydroxy-1,6-diphenylhexane-2,5-diyl]bis(2-[[(2S)-2-benzyl-3-(tert-butylsulfonyl)propanoyl]amino]-3-methylbutanamide); Human immunodeficiency virus 1 [da Cunha 2009]
- (2S,2'S)-N,N'-[(2S,3R,4R,5S)-3,4-dihydroxy-1,6-diphenylhexane-2,5-diyl]bis(2-[[(2S)-2-hydroxy-3-phenylpropanoyl]amino]-3-methylbutanamide); Human immunodeficiency virus 1 [da Cunha 2009]
- (2S,2'S)-N,N'-[(2S,3R,4R,5S)-3,4-dihydroxy-1,6-diphenylhexane-2,5-diyl]bis(2-[[(2S)-3-(tert-butylsulfonyl)-2-(4-methoxybenzyl)propanoyl]amino]-3-methylbutanamide); Human immunodeficiency virus 1 [da Cunha 2009]
- (2S,2'S)-N,N'-[(2S,3R,4R,5S)-3,4-dihydroxy-1,6-diphenylhexane-2,5-diyl]bis(2-[[(2S)-3-(tert-butylsulfonyl)-2-(naphthalen-1-ylmethyl)propanoyl]amino]-3,3-dimethylbutanamide); Human immunodeficiency virus 1 [da Cunha 2009]
- (2S,2'S)-N,N'-[(2S,3R,4R,5S)-3,4-dihydroxy-1,6-diphenylhexane-2,5-diyl]bis(2-[[(2S)-3-(tert-butylsulfonyl)-2-(naphthalen-1-ylmethyl)propanoyl]amino]-3-methylbutanamide); Human immunodeficiency virus 1 [da Cunha 2009]
- (2S,2'S)-N,N'-[(2S,3R,4R,5S)-3,4-dihydroxy-1,6-diphenylhexane-2,5-diyl]bis(2-[[(2S)-3-(tert-butylsulfonyl)-2-(naphthalen-1-ylmethyl)propanoyl]amino]pentanamide); Human immunodeficiency virus 1 [da Cunha 2009]
- (2S,2'S)-N,N'-[(2S,3R,4R,5S)-3,4-dihydroxy-1,6-diphenylhexane-2,5-diyl]bis(2-[[3-(tert-butylsulfonyl)propanoyl]amino]-3-methylbutanamide); Human immunodeficiency virus 1 [da Cunha 2009]
- (2S,2'S)-N,N'-[(2S,3R,4R,5S)-3,4-dihydroxy-1,6-diphenylhexane-2,5-diyl]bis(3-methyl-2-[[(naphthalen-1-yloxy)acetyl]amino]butanamide); Human immunodeficiency virus 1 [da Cunha 2009]
- (2S,2'S)-N,N'-[(2S,3R,4R,5S)-3,4-dihydroxy-1,6-diphenylhexane-2,5-diyl]bis(3-methyl-2-[[3-(pyridin-4-ylsulfonyl)propanoyl]amino]butanamide); Human immunodeficiency virus 1 [da Cunha 2009]
- (2S,2'S)-N,N'-[(2S,3R,4R,5S)-3,4-dihydroxy-1,6-diphenylhexane-2,5-diyl]bis(3-methyl-2-[[methyl(pyridin-2-ylmethyl)carbamoyl]amino]butanamide); Human immunodeficiency virus 1 [Gohda 2006, da Cunha 2009]
- (2S,2'S)-N,N'-[(2S,3R,4R,5S)-3,4-dihydroxy-1,6-diphenylhexane-2,5-diyl]bis[2-[[(2S)-3-(tert-butylsulfonyl)-2-(naphthalen-1-ylmethyl)propanoyl]amino]-3-(1H-imidazol-4-yl)propanamide]; Human immunodeficiency virus 1 [da Cunha 2009]
- (2S,2'S)-N,N'-[(2S,3S,4S,5S)-3,4-dihydroxy-1,6-diphenylhexane-2,5-diyl]bis(3-methyl-2-[[methyl(pyridin-2-ylmethyl)carbamoyl]amino]butanamide); Human immunodeficiency virus 1 [Gohda 2006]
- (2S,2'S)-N,N'-[(3S,4R,5R,6S)-4,5-dihydroxy-1,8-di(pyridin-4-yl)octane-3,6-diyl]bis(2-[[(2S)-3-(tert-butylsulfonyl)-2-(naphthalen-1-ylmethyl)propanoyl]amino]-3-methylbutanamide); Human immunodeficiency virus 1 [da Cunha 2009]
- (2S,2'S)-N,N'-[(3S,4R,5R,6S)-4,5-dihydroxy-1,8-diphenyloctane-3,6-diyl]bis(2-[[(2S)-3-(tert-butylsulfonyl)-2-(naphthalen-1-ylmethyl)propanoyl]amino]-3-methylbutanamide); Human immunodeficiency virus 1 [da Cunha 2009]
- (2S,2'S)-N,N'-[(6S,7R,8R,9S)-7,8-dihydroxytetradecane-6,9-diyl]bis(2-[[(2S)-3-(tert-butylsulfonyl)-2-(naphthalen-1-ylmethyl)propanoyl]amino]-3-methylbutanamide); Human immunodeficiency virus 1 [da Cunha 2009]
- (2S,2'S)-N1,N1'-[(2S,3R,4R,5S)-3,4-dihydroxy-1,6-diphenylhexane-2,5-diyl]bis(2-[[(2S)-3-(tert-butylsulfonyl)-2-(naphthalen-1-ylmethyl)propanoyl]amino]butanediamide); Human immunodeficiency virus 1 [da Cunha 2009]
- (2S,3S,4S,5S)-2,5-bis[N-[N-[[N-methyl-N-(2-pyridinylmethyl)amino]carbonyl]valinyl] amino]-1,6-dicyclohexylhexane-3,4-diol (compound has an improved response to V82A mutant enzyme); Human immunodeficiency virus 1 [Clemente 2008]
- (2S,3S,4S,5S)-2,5-bis[N-[N-[[N-methyl-N-(2-pyridinylmethyl)amino]carbonyl]valinyl] amino]-1,6-diphenylhexane-3,4-diol; Human immunodeficiency virus 1 [Clemente 2008]
- (2S,3S,4S,5S)-2,5-bis[N-[N-[[N-methyl-N-(2-pyridinylmethyl)amino]carbonyl]valinyl] amino]-6-cyclohexyl-1-phenylhexane-3,4-diol (compound has an improved response to V82A mutant enzyme); Human immunodeficiency virus 1 [Clemente 2008]
- (2S,4S)-2-[(1R)-2-(benzylamino)-2-oxo-1-[(phenylacetyl)amino]ethyl]-N-[(1S)-1-hydroxy-2-phenylethyl]-5,5-dimethyl-1,3-thiazolidine-4-carboxamide; Human immunodeficiency virus 1 [Gohda 2006]
- (2S,4S)-N-[(1R,2R)-4-[(1H-benzimidazol-2-ylmethyl)amino]-1-benzyl-2-hydroxy-4-oxobutyl]-2-[(1R)-1-(benzylcarbamoyl)-3-oxo-4-phenylbutyl]-5,5-dimethyl-1,3-thiazolidine-4-carboxamide; Human immunodeficiency virus 1 [Gohda 2006]
- (2Z)-4,4,4-trifluoro-N-[(2S,3R)-3-hydroxy-1-phenyl-4-[(thiophen-2-ylmethyl)[(2,4,5-trifluorophenyl)sulfonyl]amino]butan-2-yl]-3-methylbut-2-enamide; Human immunodeficiency virus 1 [Nalam 2010]
- (3aR,4R,7aS)-hexahydro-4H-furo[2,3-b]pyran-4-yl [(2S,3R)-3-hydroxy-4-{[(4-methoxyphenyl)sulfonyl](2-methylpropyl)amino}-1-phenylbutan-2-yl]carbamate; Human immunodeficiency virus 1 [Ghosh 2011]
- (3aR,5r,6aS)-tetrahydro-3aH-cyclopenta[d][1,3]dioxol-5-yl [(2S,3S)-4-[(4R)-5,5-dimethyl-4-[(2-methylbenzyl)carbamoyl]-1,3-thiazolidin-3-yl]-3-hydroxy-4-oxo-1-phenylbutan-2-yl]carbamate; Human immunodeficiency virus 1 [Ghosh 2010]
- (3aR,7aR)-octahydro-1-benzofuran-4-yl [(2S,3R)-3-hydroxy-4-{[(4-methoxyphenyl)sulfonyl](2-methylpropyl)amino}-1-phenylbutan-2-yl]carbamate; Human immunodeficiency virus 1 [Ghosh 2011]
- (3aR,7aR)-octahydro-1H-inden-4-yl [(2S,3R)-3-hydroxy-4-{[(4-methoxyphenyl)sulfonyl](2-methylpropyl)amino}-1-phenylbutan-2-yl]carbamate; Human immunodeficiency virus 1 [Ghosh 2011]
- (3aS,4S,7aR)-hexahydro-4H-furo[2,3-b]pyran-4-yl [(2S,3R)-3-hydroxy-4-{[(4-methoxyphenyl)sulfonyl](2-methylpropyl)amino}-1-phenylbutan-2-yl]carbamate; Human immunodeficiency virus 1 [Ghosh 2011]
- (3aS,4S,7aR)-hexahydro-4H-furo[2,3-b]pyran-4-yl [(2S,3R)-4-{[(4-aminophenyl)sulfonyl](2-methylpropyl)amino}-3-hydroxy-1-phenylbutan-2-yl]carbamate; Human immunodeficiency virus 1 [Ghosh 2011]
- (3aS,4S,7aR)-hexahydro-4H-furo[2,3-b]pyran-4-yl {(2S,3R)-3-hydroxy-4-[{[4-(hydroxymethyl)phenyl]sulfonyl}(2-methylpropyl)amino]-1-phenylbutan-2-yl}carbamate; Human immunodeficiency virus 1 [Ghosh 2011]
- (3aS,5R,6aR)-hexahydro-2H-cyclopenta[b]furan-5-yl [(2S,3S)-4-[(4R)-5,5-dimethyl-4-[(2-methylbenzyl)carbamoyl]-1,3-thiazolidin-3-yl]-3-hydroxy-4-oxo-1-phenylbutan-2-yl]carbamate; Human immunodeficiency virus 1 [Ghosh 2010]
- (3aS,5R,6aR)-hexahydro-2H-cyclopenta[b]furan-5-yl-(2S,3R)-3-hydroxy-4-(4-methoxy-N-(((R)-5-oxopyrrolidin-2-yl)methyl)phenylsulfonamido)-1-phenylbutan-2-ylcarbamate; Human immunodeficiency virus 1 [Ghosh 2009]
- (3aS,5R,6aR)-hexahydro-2H-cyclopenta[b]furan-5-yl-(2S,3R)-3-hydroxy-4-(4-methoxy-N-(((S)-5-oxopyrrolidin-2-yl)methyl)phenylsulfonamido)-1-phenylbutan-2-ylcarbamate; Human immunodeficiency virus 1 [Ghosh 2009]
- (3aS,5R,6aR)-hexahydro-2H-cyclopenta[b]furan-5-yl-(2S,3R)-4-(4-amino-N-(((R)-5-oxopyrrolidin-2-yl)methyl)phenylsulfonamido)-3-hydroxy-1-phenylbutan-2-ylcarbamate; Human immunodeficiency virus 1 [Ghosh 2009]
- (3aS,5R,7aR)-hexahydro-4H-furo[2,3-b]pyran-5-yl [(2S,3R)-3-hydroxy-4-{[(4-methoxyphenyl)sulfonyl](2-methylpropyl)amino}-1-phenylbutan-2-yl]carbamate; Human immunodeficiency virus 1 [Ghosh 2011]
- (3R)-N-[(1S,2R)-1-benzyl-2-hydroxy-3-[[(4-methoxyphenyl)sulfonyl](2-methylpropyl)amino]propyl]-3-hydroxypentanamide; Human immunodeficiency virus 1 [Altman 2008a]
- (3R)-N-[(1S,2R)-1-benzyl-2-hydroxy-3-[[(4-methoxyphenyl)sulfonyl](pentyl)amino]propyl]-3-hydroxypentanamide; Human immunodeficiency virus 1 [Altman 2008a]
- (3R)-N-[(1S,2R)-1-benzyl-2-hydroxy-3-[[(4-methoxyphenyl)sulfonyl][(2S)-2-methylbutyl]amino]propyl]-3-hydroxypentanamide; Human immunodeficiency virus 1 [Altman 2008a]
- (3R)-N-[(1S,2R)-1-benzyl-2-hydroxy-3-[[(5-methylisoxazol-4-yl)sulfonyl](thiophen-2-ylmethyl)amino]propyl]-3-methylpent-4-enamide; Human immunodeficiency virus 1 [Altman 2008a]
- (3R)-N-[(1S,2R)-3-[(1,3-benzothiazol-6-ylsulfonyl)(2-methylpropyl)amino]-1-benzyl-2-hydroxypropyl]-3-hydroxypentanamide; Human immunodeficiency virus 1 [Altman 2008a]
- (3R)-N-[(1S,2R)-3-[(1,3-benzothiazol-6-ylsulfonyl)(pentyl)amino]-1-benzyl-2-hydroxypropyl]-3-hydroxypentanamide; Human immunodeficiency virus 1 [Altman 2008a]
- (3R)-N-[(1S,2R)-3-[(1,3-benzothiazol-6-ylsulfonyl)[(2S)-2-methylbutyl]amino]-1-benzyl-2-hydroxypropyl]-3-hydroxypentanamide; Human immunodeficiency virus 1 [Altman 2008a]
- (3R,3aS,6aR)-hexahydrofuro[2,3-b]furan-3-yl [(2S,3R)-3-hydroxy-4-(13-methoxy-1,1-dioxido-3,4,5,6,7,8,9,10-octahydro-2H-11,1,2-benzoxathiazacyclotridecin-2-yl)-1-phenylbutan-2-yl]carbamate (GRL-246); Human immunodeficiency virus 1 [Tojo 2010]
- (3R,3aS,6aR)-hexahydrofuro[2,3-b]furan-3-yl [(2S,3R)-3-hydroxy-4-[(2-methylpropyl)([1-[2-(piperidin-1-yl)ethyl]-1H-benzimidazol-6-yl]sulfonyl)amino]-1-phenylbutan-2-yl]carbamate; Human immunodeficiency virus 1 [Clayton 2009]
- (3R,3aS,6aR)-hexahydrofuro[2,3-b]furan-3-yl [(2S,3R)-3-hydroxy-4-[(7Z)-12-methoxy-1,1-dioxido-4,5,6,9-tetrahydro-10,1,2-benzoxathiazacyclododecin-2(3H)-yl]-1-phenylbutan-2-yl]carbamate (GRL-396); Human immunodeficiency virus 1 [Tojo 2010]
- (3R,3aS,6aR)-hexahydrofuro[2,3-b]furan-3-yl [(2S,3R)-3-hydroxy-4-[(7Z)-13-methoxy-1,1-dioxido-3,4,5,6,9,10-hexahydro-2H-11,1,2-benzoxathiazacyclotridecin-2-yl]-1-phenylbutan-2-yl]carbamate (GRL-216, blocks dimerization); Human immunodeficiency virus 1 [Tojo 2010]
- (3R,3aS,6aR)-hexahydrofuro[2,3-b]furan-3-yl [(2S,3R)-3-hydroxy-4-[(7Z)-14-methoxy-1,1-dioxido-4,5,6,9,10,11-hexahydro-12,1,2-benzoxathiazacyclotetradecin-2(3H)-yl]-1-phenylbutan-2-yl]carbamate (GRL-286, blocks dimerization); Human immunodeficiency virus 1 [Tojo 2010]
- (3R,3aS,6aR)-hexahydrofuro[2,3-b]furan-3-yl [(2S,3R)-4-[(4R)-5,5-dimethyl-4-[(2-methylbenzyl)carbamoyl]-1,3-thiazolidin-3-yl]-3-hydroxy-1-phenylbutan-2-yl]carbamate; Human immunodeficiency virus 1 [Ghosh 2010]
- (3R,3aS,6aR)-hexahydrofuro[2,3-b]furan-3-yl [(2S,3S)-3-hydroxy-4-[(4R)-4-[[4-(hydroxymethyl)-2-methylbenzyl]carbamoyl]-5,5-dimethyl-1,3-thiazolidin-3-yl]-4-oxo-1-phenylbutan-2-yl]carbamate; Human immunodeficiency virus 1 [Ghosh 2010]
- (3R,3aS,6aR)-hexahydrofuro[2,3-b]furan-3-yl [(2S,3S)-4-[(4R)-4-[(4-amino-2-methylbenzyl)carbamoyl]-5,5-dimethyl-1,3-thiazolidin-3-yl]-3-hydroxy-4-oxo-1-phenylbutan-2-yl]carbamate; Human immunodeficiency virus 1 [Ghosh 2010]
- (3R,3aS,6aR)-hexahydrofuro[2,3-b]furan-3-yl [(2S,3S)-4-[(4R)-5,5-dimethyl-4-[(2-methylbenzyl)carbamoyl]-1,3-thiazolidin-3-yl]-3-hydroxy-4-oxo-1-phenylbutan-2-yl]carbamate; Human immunodeficiency virus 1 [Ghosh 2010]
- (3R,3aS,6aR)-hexahydrofuro[2,3-b]furan-3-yl(2S,3R)-3-hydroxy-4-(4-methoxy-N-(((S)-5-oxopyrrolidin-2-yl)methyl)phenylsulfonamido)-1-phenylbutan-2-yl-carbamate; Human immunodeficiency virus 1 [Ghosh 2009]
- (3R,3aS,6aR)-hexahydrofuro[2,3-b]furan-3-yl(2S,3R)-4-(4-amino-N-(((S)-5-oxopyrrolidin-2-yl)methyl)phenylsulfonamido)-3-hydroxy-1-phenylbutan-2-ylcarbamate; Human immunodeficiency virus 1 [Ghosh 2009]
- (3R,3aS,6aR)-hexahydrofuro[2,3-b]furan-3-yl-(2S,3R)-3-hydroxy-4-(4-methoxy-N-(((R)-2-oxooxazolidin-4-yl)methyl)phenylsulfonamido)-1-phenylbutan-2-ylcarbamate; Human immunodeficiency virus 1 [Ghosh 2009]
- (3R,3aS,6aR)-hexahydrofuro[2,3-b]furan-3-yl-(2S,3R)-3-hydroxy-4-(4-methoxy-N-(((R)-5-oxopyrrolidin-2-yl)methyl)phenylsulfonamido)-1-phenylbutan-2-ylcarbamate; Human immunodeficiency virus 1 [Ghosh 2009]
- (3R,3aS,6aR)-hexahydrofuro[2,3-b]furan-3-yl-(2S,3R)-3-hydroxy-4-(4-methoxy-N-(((S)-2-oxooxazolidin-4-yl)methyl)phenylsulfonamido)-1-phenylbutan-2-ylcarbamate; Human immunodeficiency virus 1 [Ghosh 2009]
- (3R,3aS,6aR)-hexahydrofuro[2,3-b]furan-3-yl-(2S,3R)-4-(4-amino-N-(((R)-2-oxooxazolidin-4-yl)methyl)phenylsulfonamido)-3-hydroxy-1-phenylbutan-2-ylcarbamate; Human immunodeficiency virus 1 [Ghosh 2009]
- (3R,3aS,6aR)-hexahydrofuro[2,3-b]furan-3-yl-(2S,3R)-4-(4-amino-N-(((R)-5-oxopyrrolidin-2-yl)methyl)phenylsulfonamido)-3-hydroxy-1-phenylbutan-2-ylcarbamate; Human immunodeficiency virus 1 [Ghosh 2009]
- (3R,3aS,6aR)-hexahydrofuro[2,3-b]furan-3-yl-(2S,3R)-4-(4-amino-N-(((S)-2-oxooxazolidin-4-yl)methyl)phenylsulfonamido)-3-hydroxy-1-phenylbutan-2-ylcarbamate; Human immunodeficiency virus 1 [Ghosh 2009]
- (3R,4aR,8aR)-N-tert-butyl-2-[(2R,3R)-2-hydroxy-3-[[(3-hydroxy-2-methylphenyl)carbonyl]amino]-4-(phenylsulfanyl)butyl]decahydroisoquinoline-3-carboxamide; Human immunodeficiency virus 1 [Gohda 2006]
- (3R,4aR,8aR)-N-tert-butyl-2-[(R)-2-hydroxy-3-(N-(2-phenylethyl)-4-aminophenylsulfonamido)propyl]decahydroisoquinoline-3-carboxamide; Human immunodeficiency virus 1 [Zhou 2008]
- (3R,4aR,8aR)-N-tert-butyl-2-[(R)-2-hydroxy-3-(N-isobutyl-3-aminophenylsulfonamido)propyl]decahydroisoquinoline-3-carboxamide; Human immunodeficiency virus 1 [Zhou 2008]
- (3R,4aR,8aR)-N-tert-butyl-2-[(R)-2-hydroxy-3-(N-isobutyl-4-aminophenylsulfonamido)propyl]decahydroisoquinoline-3-carboxamide; Human immunodeficiency virus 1 [Zhou 2008]
- (3R,4aR,8aR)-N-tert-butyl-2-[(R)-2-hydroxy-3-(N-propyl-4-aminophenylsulfonamido)propyl]decahydroisoquinoline-3-carboxamide; Human immunodeficiency virus 1 [Zhou 2008]
- (3R,4S,5S,6S)-2,7-dibenzyl-3,6-bis(phenoxymethyl)-1,2,7-thiadiazepane-4,5-diol 1,1-dioxide; Human immunodeficiency virus 1 [Gohda 2006]
- (3R,6S,9S,10R,11R,12S,15S,18R)-3,9,12,18-tetrabenzyl-10,11-dihydroxy-4,7,14,17-tetraoxo-6,15-di(propan-2-yl)-5,8,13,16-tetraazaicosane-1,20-dioic acid; Human immunodeficiency virus 1 [da Cunha 2009]
- (3S)-tetrahydrofuran-3-yl [(2S,3R)-4-[(4R)-5,5-dimethyl-4-[(2-methylbenzyl)carbamoyl]-1,3-thiazolidin-3-yl]-3-hydroxy-1-phenylbutan-2-yl]carbamate; Human immunodeficiency virus 1 [Ghosh 2010]
- (3S)-tetrahydrofuran-3-yl [(2S,3S)-4-[(4R)-5,5-dimethyl-4-[(2-methylbenzyl)carbamoyl]-1,3-thiazolidin-3-yl]-3-hydroxy-4-oxo-1-phenylbutan-2-yl]carbamate; Human immunodeficiency virus 1 [Ghosh 2010]
- (3S,4aS,8aS)-2-((2R,3S)-4-(benzo[b]thiophen-2-yl)-2-hydroxy-3-(3-hydroxy-2-methylbenzamido)butyl)-N-tert-butyldecahydroisoquinoline-3-carboxamide; Human immunodeficiency virus 1 [Bonini 2010]
- (3S,4aS,8aS)-N-tert-butyl-2-((2R,3R)-2-hydroxy-3-(3-hydroxy-2-methylbenzamido)-3-(4-phenylthiophen-2-yl)propyl)decahydroisoquinoline-3-carboxamide; Human immunodeficiency virus 1 [Bonini 2010]

References:
[Vacca 1994] Vacca, J.P. Design of tight-binding inhibitors (1994), Methods Enzymol., 241, 311-334.
[Komai 1997] Komai, T.; Yagi, R.; Suzuki-Sunagawa, H.; Ishikawa, Y.; Kasuya, A.; Miyamoto, S.; Handa, H.; Nishigaki, T. Inhibition of HIV-1 protease by oxim derivatives (1997), Biochem. Biophys. Res. Commun., 230, 557-561.
[Haneda 2000] Haneda, E.; Furuya, T.; Asai, S.; Morikawa, Y.; Ohtsuki, K. Biochemical characterization of casein kinase II as a protein kinase responsible for stimulation of HIV-1 protease in vitro (2000), Biochem. Biophys. Res. Commun., 275, 434-439.
[Mahalingam 1999] Mahalingam, B.; Louis, J.M.; Reed, C.C.; Adomat, J.M.; Krouse, J.; Wang, Y.F.; Harrison, R.W.; Weber, I.T. Structural and kinetic analysis of drug resistant mutants of HIV-1 protease (1999), Eur. J. Biochem., 263, 238-245.
[Vance 1997] Vance, J.E.; LeBlanc, D.A.; Wingfield, P.; London, R.E. Conformational selectivity of HIV-1 protease cleavage of X-Pro peptide bonds and its implications (1997), J. Biol. Chem., 272, 15603-15606.
[Clemente 2004] Clemente, J.C.; Moose, R.E.; Hemrajani, R.; Whitford, L.R.; Govindasamy, L.; Reutzel, R.; McKenna, R.; Agbandje-McKenna, M.; Goodenow, M.M.; Dunn, B.M. Comparing the accumulation of active- and nonactive-site mutations in the HIV-1 protease (2004), Biochemistry, 43, 12141-12151.
[Hamada 2004] Hamada, Y.; Matsumoto, H.; Yamaguchi, S.; Kimura, T.; Hayashi, Y.; Kiso, Y. Water-soluble prodrugs of dipeptide HIV protease inhibitors based on O-> N intramolecular acyl migration: Design, synthesis and kinetic study (2004), Bioorg. Med. Chem., 12, 159-170.
[Tie 2005] Tie, Y.; Boross, P.I.; Wang, Y.F.; Gaddis, L.; Liu, F.; Chen, X.; Tozser, J.; Harrison, R.W.; Weber, I.T. Molecular basis for substrate recognition and drug resistance from 1.1 to 1.6 angstroms resolution crystal structures of HIV-1 protease mutants with substrate analogs (2005), FEBS J., 272, 5265-5277.
[Surleraux 2005] Surleraux, D.L.; de Kock, H.A.; Verschueren, W.G.; Pille, G.M.; Maes, L.J.; Peeters, A.; Vendeville, S.; De Meyer, S.; Azijn, H.; Pauwels, R.; de Bethune, M.P.; King, N.M.; Prabu-Jeyabalan, M.; Schiffer, C.A.; Wigerinck, P.B. Design of HIV-1 protease inhibitors active on multidrug-resistant virus (2005), J. Med. Chem., 48, 1965-1973.
[Coman 2008] Coman, R.M.; Robbins, A.H.; Fernandez, M.A.; Gilliland, C.T.; Sochet, A.A.; Goodenow, M.M.; McKenna, R.; Dunn, B.M. The contribution of naturally occurring polymorphisms in altering the biochemical and structural characteristics of HIV-1 subtype C protease (2008), Biochemistry, 47, 731-743.
[Altman 2008a] Altman, M.D.; Ali, A.; Kumar Reddy, G.S.; Nalam, M.N.; Anjum, S.G.; Cao, H.; Chellappan, S.; Kairys, V.; Fernandes, M.X.; Gilson, M.K.; Schiffer, C.A.; Rana, T.M.; Tidor, B. HIV-1 protease inhibitors from inverse design in the substrate envelope exhibit subnanomolar binding to drug-resistant variants (2008), J. Am. Chem. Soc., 130, 6099-6113.
[Gohda 2006] Gohda, K. A quantitative structure-activity relationship study for structurally diverse HIV-1 protease inhibitors: Contribution of conformational flexibility to inhibitory activity (2006), J. Enzyme Inhib. Med. Chem., 21, 609-615.
[Clemente 2008] Clemente, J.C.; Robbins, A.; Grana, P.; Paleo, M.R.; Correa, J.F.; Villaverde, M.C.; Sardina, F.J.; Govindasamy, L.; Agbandje-McKenna, M.; McKenna, R.; Dunn, B.M.; Sussman, F. Design, synthesis, evaluation, and crystallographic-based structural studies of HIV-1 protease inhibitors with reduced response to the V82A mutation (2008), J. Med. Chem., 51, 852-860.
[Kona 2008] Kona, J. Theoretical study on the mechanism of a ring-opening reaction of oxirane by the active-site aspartic dyad of HIV-1 protease (2008), Org. Biomol. Chem., 6, 359-365.
[Chellappan 2007] Chellappan, S.; Kairys, V.; Fernandes, M.X.; Schiffer, C.; Gilson, M.K. Evaluation of the substrate envelope hypothesis for inhibitors of HIV-1 protease (2007), Proteins, 68, 561-567.
[Altman 2008b] Altman, M.D.; Nalivaika, E.A.; Prabu-Jeyabalan, M.; Schiffer, C.A.; Tidor, B. Computational design and experimental study of tighter binding peptides to an inactivated mutant of HIV-1 protease (2008), Proteins, 70, 678-694.
[Zhou 2008] Zhou, L.; Yang, Q.; Wang, Y.; Hu, Y.; Luo, X.; Bai, D.; Li, S. Synthesis and biological evaluation of novel isopropanolamine derivatives as non-peptide human immunodeficiency virus protease inhibitors (2008), Chem. Pharm. Bull., 56, 1147-1152.
[Fong 2009] Fong, P.; McNamara, J.P.; Hillier, I.H.; Bryce, R.A. Assessment of QM/MM scoring functions for molecular docking to HIV-1 protease (2009), J. Chem. Inf. Model., 49, 913-924.
[Tojo 2010] Tojo, Y.; Koh, Y.; Amano, M.; Aoki, M.; Das, D.; Ghosh, A.K.; Mitsuya, H. Novel Protease Inhibitors (PIs) Containing Macrocyclic Components and 3(R),3a(S),6a(R)-bis-Tetrahydrofuranylurethane (bis-THF) That Are Potent Against Multi-PI-Resistant HIV-1 Variants In Vitro (2010), Antimicrob. Agents Chemother., 54, 3460-3470.
[Clayton 2009] Clayton, R.; Ohagen, A.; Nicol, F.; Del Vecchio, A.M.; Jonckers, T.H.; Goethals, O.; Van Loock, M.; Michiels, L.; Grigsby, J.; Xu, Z.; Zhang, Y.P.; Gutshall, L.L.; Cunningham, M.; Jiang, H.; Bola, S.; Sarisky, R.T.; Hertogs, K. Sustained and specific in vitro inhibition of HIV-1 replication by a protease inhibitor encapsulated in gp120-targeted liposomes (2009), Antiviral Res., 84, 142-149.
[Jochim 2009] Jochim, A.L.; Miller, S.E.; Angelo, N.G.; Arora, P.S. Evaluation of triazolamers as active site inhibitors of HIV-1 protease (2009), Bioorg. Med. Chem. Lett., 19, 6023-6026.
[Ghosh 2010] Ghosh, A.K.; Gemma, S.; Simoni, E.; Baldridge, A.; Walters, D.E.; Ide, K.; Tojo, Y.; Koh, Y.; Amano, M.; Mitsuya, H. Synthesis and biological evaluation of novel allophenylnorstatine-based HIV-1 protease inhibitors incorporating high affinity P2-ligands (2010), Bioorg. Med. Chem. Lett., 20, 1241-1246.
[da Cunha 2009] da Cunha, E.F.; Sippl, W.; de Castro Ramalho, T.; Ceva Antunes, O.A.; de Alencastro, R.B.; Albuquerque, M.G. 3D-QSAR CoMFA/CoMSIA models based on theoretical active conformers of HOE/BAY-793 analogs derived from HIV-1 protease inhibitor complexes (2009), Eur. J. Med. Chem., 44, 4344-4352.
[Ghosh 2009] Ghosh, A.K.; Leshchenko-Yashchuk, S.; Anderson, D.D.; Baldridge, A.; Noetzel, M.; Miller, H.B.; Tie, Y.; Wang, Y.F.; Koh, Y.; Weber, I.T.; Mitsuya, H. Design of HIV-1 protease inhibitors with pyrrolidinones and oxazolidinones as novel P1-ligands to enhance backbone-binding interactions with protease: synthesis, biological evaluation, and protein-ligand X-ray studies (2009), J. Med. Chem., 52, 3902-3914.
[Bonini 2010] Bonini, C.; Chiummiento, L.; De Bonis, M.; Di Blasio, N.; Funicello, M.; Lupattelli, P.; Pandolfo, R.; Tramutola, F.; Berti, F. Synthesis of new thienyl ring containing HIV-1 protease inhibitors: promising preliminary pharmacological evaluation against recombinant HIV-1 proteases (2010), J. Med. Chem., 53, 1451-1457.
[Mahalingam 2010] Mahalingam, A.K.; Axelsson, L.; Ekegren, J.K.; Wannberg, J.; Kihlstroem, J.; Unge, T.; Wallberg, H.; Samuelsson, B.; Larhed, M.; Hallberg, A. HIV-1 protease inhibitors with a transition-state mimic comprising a tertiary alcohol: improved antiviral activity in cells (2010), J. Med. Chem., 53, 607-615.
[Nalam 2010] Nalam, M.N.; Ali, A.; Altman, M.D.; Reddy, G.S.; Chellappan, S.; Kairys, V.; Ozen, A.; Cao, H.; Gilson, M.K.; Tidor, B.; Rana, T.M.; Schiffer, C.A. Evaluating the substrate-envelope hypothesis: structural analysis of novel HIV-1 protease inhibitors designed to be robust against drug resistance (2010), J. Virol., 84, 5368-5378.
[Lentini 2010] Lentini, A.; Tabolacci, C.; Melino, S.; Provenzano, B.; Beninati, S. Post-translational modification of glutamine and lysine residues of HIV-1 aspartyl protease by transglutaminase increases its catalytic activity (2010), Biochem. Biophys. Res. Commun., 393, 546-550.
[Ghosh 2011] Ghosh, A.K.; Chapsal, B.D.; Baldridge, A.; Steffey, M.P.; Walters, D.E.; Koh, Y.; Amano, M.; Mitsuya, H. Design and synthesis of potent HIV-1 protease inhibitors incorporating hexahydrofuropyranol-derived high affinity P2 ligands: structure-activity studies and biological evaluation (2011), J. Med. Chem., 54, 622-634.
[Cong 2018] Cong, Y.; Li, Y.; Jin, K.; Zhong, S.; Zhang, J.Z.H.; Li, H.; Duan, L. Exploring the reasons for decrease in binding affinity of HIV-2 against HIV-1 protease complex using interaction entropy under polarized force field (2018), Front. Chem., 6, 380 .
[Triki 2018] Triki, D.; Billot, T.; Visseaux, B.; Descamps, D.; Flatters, D.; Camproux, A.C.; Regad, L. Exploration of the effect of sequence variations located inside the binding pocket of HIV-1 and HIV-2 proteases (2018), Sci. Rep., 8, 5789 .